Organisms with evidence: Coptis japonica, Berberis Wilsoniae
Source: PlantCyc 17.0

Reaction steps:
1. dioxygen + (S)-reticuline => H+ + hydrogen peroxide + (S)-scoulerine (EC 1.21.3.3)
   enzyme: reticuline oxidase [Papaver somniferum], encoded by BBE1; evidence: PMID 8972604. Note: In Papaver somniferum (opium poppy) and related species, (S)-reticuline serves as a branch-point intermediate in the biosynthesis of numerous isoquinoline alkaloids. The berberine bridge enzyme (BBE) catalyzes the stereospecific conversion of the N-methyl moiety of (S)-reticuline into the berberine bridge carbon of (S)-scoulerine. The Papaver somniferum genome contains three copies of BBE genes. However, two of them contain frame shift mutations. The bbe1 gene appears to be the only one that is expressed in plants and cultured cells. The gene is expressed in roots and stems of mature plants and in seedlings within 3 d after germination. Rapid and transient BBE mRNA accumulation occurred after treatment with a fungal elicitor or with methyl jasmonate. Sequence analysis suggests that the enzyme binds an FAD cofactor at a histidine residue. The putative flavin-binding consensus sequence for a covalently flavinylated His is found near the N terminus.
   enzyme: berberine bridge enzyme [Eschscholzia californica], encoded by BBE; evidence: PMID 19570558, 1946465. Note: A berberine bridge enzyme has been purified from Eschscholzia californica, and the corresponding cDNA cloned. The enzyme is stereo-specific. Only (S)-reticuline, not (R)-reticuline, can be accepted as a substrate. The enzyme catalyzes the oxidation of stereospecific oxidation and carbon–carbon bond formation of (S)-reticuline to (S)-scoulerine. In addition the enzyme can further oxidize (S)-scoulerine to the deeply red protoberberine alkaloid dehydroscoulerine at a much lower rate of conversion,.
   enzyme: berberine bridge enzyme [Thalictrum flavum], encoded by BBE; evidence: PMID 15722473. Note: A cDNA clone was isolated from cell suspension cultures of Thalictrum flavum and recombinantly expressed and functionally characterized. The enzyme catalyzed the conversion of (S)-reticuline to S-scoulerine and a further oxidation to dehydroscoulerine.
   enzyme: (S)-reticuline:oxygen oxidoreductase [Berberis beaniana], gene not recorded (protein berberine bridge enzyme); inhibited by o-phenanthroline, diethyldithiocarbamate, berberine, jatrorrhizine, (S)-norreticuline, EDTA, (S)-scoulerine, (S)-coreximine; located in vacuole; evidence: PMID 12430014, 11722125, 1946465. Note: Immunocytological localization of berberine bridge enzyme (BBE) from different Berberis species, Papaver somniferum and E. californica indicates the enzyme is compartmented within distinct vesicles. The vesicles are most likely originated from ER and are finally fused with the central vacuole. Studies in opium poppy (Papaver somniferum) suggest that the enzyme is active only prior to its entry into the vacuole since the vacuolar pH is below the functional range for BBE. The cDNA of BBE was cloned from E. californica.
2. S-adenosyl-L-methionine + (S)-scoulerine => H+ + S-adenosyl-L-homocysteine + (S)-tetrahydrocolumbamine (EC 2.1.1.117)
   enzyme: (S)-scoulerine 9-O-methyltransferase [Papaver somniferum], encoded by MT3, MT2; evidence: PMID 22535422. Note: cDNAs of three O-methyltransferases were isolated from Opium poppy and expressed in Escherichia coli. Fourteen benzylisoquinoline alkaloids were tested as potential substrates of the recombinant proteins in in vitro enzyme assays. Among the 14 substrate, SOMT1 reacted with (S)-scoulerine, (S)-tetrahydrocolumbamine, (S)-norreticuline and (S)-reticuline, with the highest activity toward (S)-scoulerine. SOMT2 and SOMT3 only reacted with (S)-scoulerine. SOMT1 had the highest catalytic efficiency towards (S)-scoulerine, whereas the catalytic efficiency of SOMT2 or SOMT3 was 50-fold lower than that of SOMT1. SOMT1 was also shown to sequentially methylate scoulerine to tetrahydrocolumbamine then to tetrahydropalmatine, whereas SOMT2 and SOMT3 only methylated scoulerine to tetrahydrocolumbamine. Knock-down mutants of the three methyltransferases were created by virus-induced gene silencing. Correlation of lower transcripts level with reduced noscapine contents was found in SOMT1 or SOMT2 mutants but not SOMT3, indicating the involvement of SOMT1 and SOMT2 in the noscapine pathway.
   enzyme: S-adenosyl-L-methionine: (S)-scoulerine-9-O-methyltransferase [Coptis japonica], encoded by SMT; inhibited by p-chloromercuribenzoate, berberine (uncompetitive), Ca2+, Mn2+, Cu2+, palmatine. Note: Coptis scoulerine-9-O-methyltransferase (SOMT) is sensitive to end product feedback inhibition. The enzyme is inhibited by berberine and palmatine, two alkaloids found in Coptis, whereas the effects were not reported on Berberis SOMT. The kinetic properties of SOMT from Coptis and Berberis are different which indicate that Coptis SOMT is more effective in the production of berberine. Coptis SOMT is probably a homotrimer or homotetramer. The native molecular mass is 120-140 kDa. The subunit is 41 kDa.
   enzyme: (S)-scoulerine 9-O-methyltransferase [Papaver somniferum], encoded by MT1; evidence: PMID 22653730, 22535422. Note: The MT1 gene from Papaver somniferum was expressed in yeast, and was shown to catalyze the conversion of (S)-scoulerine to S-tetrahydrocolumbamine at high efficiency. Thus the enzyme catalyzes the first committed step in noscapine biosynthesis. cDNAs of three O-methyltransferases were isolated from Opium poppy and expressed in Escherichia coli. Fourteen benzylisoquinoline alkaloids were tested as potential substrates of the recombinant proteins in in vitro enzyme assays. Among the 14 substrate, SOMT1 reacted with (S)-scoulerine, (S)-tetrahydrocolumbamine, (S)-norreticuline and (S)-reticuline, with the highest activity toward (S)-scoulerine. SOMT2 and SOMT3 only reacted with (S)-scoulerine. SOMT1 had the highest catalytic efficiency towards (S)-scoulerine, whereas the catalytic efficiency of SOMT2 or SOMT3 was 50-fold lower than that of SOMT1. SOMT1 was also shown to sequentially methylate scoulerine to tetrahydrocolumbamine then to tetrahydropalmatine, whereas SOMT2 and SOMT3 only methylated scoulerine to tetrahydrocolumbamine. Knock-down mutants of the three methyltransferases were created by virus-induced gene silencing. Correlation of lower transcripts level with reduced noscapine contents was found in SOMT1 or SOMT2 mutants but not SOMT3, indicating the involvement of SOMT1 and SOMT2 in the noscapine pathway.
   enzyme: (S)-scoulerine 9-O-methyltransferase [Eschscholzia californica], encoded by G3OMT; evidence: PMID 28922749, 19624470. Note: An analysis of the Eschscholzia californica genome identified 68 unique and uncharacterized sequences likely to encode O-methyltransferases. Quantitative real-time PCR identified those sequences whose expression correlated with high macarpine production. One of those sequences, named G3OMT, was identical to to a sequence already described in a previous study as encodijg an uncharacterized O-methyltransferase. The gene was cloned with a His6 tag and expressed in Escherichia coli, and the recombinant protein was purified. When incubated with (S)-reticuline, the recombinant enzyme showed dual O-methylation activity against the hydroxy groups at the 7 and 3' positions, and produced (S)-laudanine, (S)-laudanine and (S)-laudanosine. However, since these products are not produced by Eschscholzia californica, it is unlikely that (S)-reticuline is the physiological substrate of the enzyme. When incubated with (S)-scoulerine, the enzyme showed dual O-methylation activity against the hydroxy groups at the 9 and 2 positions, forming (S)-tetrahydrocolumbamine and (S)-tetrahydropalmatine, respectively. Further characterization showed that 9-O-methylation was preferred over 2-O-methylation for (S)-scoulerine. In addition, further metabolism of (S)-2-methylscoulerine was not demonstrated by downstream enzymes, and thus it was proposed that the physiological role of the enzyme is EC 2.1.1.117, (S)-scoulerine 9-O-methyltransferase. The enzyme did not require divalent cations for its activity, and was inhibited by Cu2+, Ni2+ and Zn2+.
   enzyme: S-adenosyl-L-methionine: (S)-scoulerine 9-O-methyltransferase [Berberis Wilsoniae], gene not recorded; inhibited by Cu2+, S-adenosyl-L-homocysteine
3. (S)-tetrahydrocolumbamine + dioxygen + H+ => columbamine + hydrogen peroxide (EC 1.3.3.8)
   enzyme: (S)-tetrahydrocolumbamine oxidase [Berberis Wilsoniae], gene not recorded; located in vesicle. Note: In addition to (S)-tetrahydroprotoberberine oxidase (STOX), Coptis (S)-canadine oxidase (COX) can also convert (S)-canadine to berberine. The major differences between the two enzymes are that COX requires iron as a cofactor whereas STOX is a flavoenzyme, and that COX is substrate-specific. Only (S)-canadine was reported an effective substrate of COX, whereas (S)-scoulerine and (S)-norreticuline are not. It is worth mention that the authors originally proposed that, unlike in Coptis, berberine biosynthesis in Berberis is proceeded through columbamine, not canadine. This however was indicated later not the case.
4. S-adenosyl-L-methionine + columbamine => H+ + S-adenosyl-L-homocysteine + palmatine (EC 2.1.1.118)
   enzyme: columbamine O-methyltransferase [Berberis Wilsoniae], gene not recorded; inhibited by S-adenosyl-L-homocysteine; located in vesicle, vacuole
   enzyme: columbamine O-methyltransferase [Coptis japonica], encoded by CoOMT
5. S-adenosyl-L-methionine + (S)-tetrahydrocolumbamine => H+ + S-adenosyl-L-homocysteine + (S)-tetrahydropalmatine (EC 2.1.1.89)
   enzyme: columbamine O-methyltransferase [Coptis japonica], encoded by CoOMT
   enzyme: S-tetrahydrocolumbamine O-methyltransferase [Papaver somniferum], encoded by MT1; evidence: PMID 22653730, 22535422. Note: The MT1 gene from Papaver somniferum was expressed in yeast, and was shown to catalyze the conversion of (S)-scoulerine to S-tetrahydrocolumbamine at high efficiency. Thus the enzyme catalyzes the first committed step in noscapine biosynthesis. cDNAs of three O-methyltransferases were isolated from Opium poppy and expressed in Escherichia coli. Fourteen benzylisoquinoline alkaloids were tested as potential substrates of the recombinant proteins in in vitro enzyme assays. Among the 14 substrate, SOMT1 reacted with (S)-scoulerine, (S)-tetrahydrocolumbamine, (S)-norreticuline and (S)-reticuline, with the highest activity toward (S)-scoulerine. SOMT2 and SOMT3 only reacted with (S)-scoulerine. SOMT1 had the highest catalytic efficiency towards (S)-scoulerine, whereas the catalytic efficiency of SOMT2 or SOMT3 was 50-fold lower than that of SOMT1. SOMT1 was also shown to sequentially methylate scoulerine to tetrahydrocolumbamine then to tetrahydropalmatine, whereas SOMT2 and SOMT3 only methylated scoulerine to tetrahydrocolumbamine. Knock-down mutants of the three methyltransferases were created by virus-induced gene silencing. Correlation of lower transcripts level with reduced noscapine contents was found in SOMT1 or SOMT2 mutants but not SOMT3, indicating the involvement of SOMT1 and SOMT2 in the noscapine pathway.
   follows step 2
6. H+ + (S)-tetrahydropalmatine + dioxygen => palmatine + hydrogen peroxide (EC 1.3.3.8)
   enzyme: tetrahydropalmatine oxidase [Berberis Wilsoniae], gene not recorded; located in vesicle. Note: In addition to (S)-tetrahydroprotoberberine oxidase (STOX), Coptis (S)-canadine oxidase (COX) can also convert (S)-canadine to berberine. The major differences between the two enzymes are that COX requires iron as a cofactor whereas STOX is a flavoenzyme, and that COX is substrate-specific. Only (S)-canadine was reported an effective substrate of COX, whereas (S)-scoulerine and (S)-norreticuline are not. It is worth mention that the authors originally proposed that, unlike in Coptis, berberine biosynthesis in Berberis is proceeded through columbamine, not canadine. This however was indicated later not the case.

Genes (8): BBE1, BBE, MT3, MT2, SMT, MT1, G3OMT, CoOMT

The pathway described above is: palmatine biosynthesis

Identifier: PWY-5470
Pathway class: Isoquinoline and Benzylisoquinoline Alkaloid Biosynthesis
Linked pathways: (S)-tetrahydrocolumbamine -> berberine biosynthesis
Expected taxonomic range: Magnoliopsida

Summary:
In addition to serve as an intermediate for the medicinal alkaloid berberine synthesis, (S)-tetrahydrocolumbamine can be converted to palmatine via either (S)-tetrahydropalmatine or columbamine.
